Target: KLK10
Organism: Homo sapiens
Identifier: O43240
Protein name: Kallikrein-10

Regulation collected from pathway and interaction resources:
MBD2 (Methyl-CpG-binding domain protein 2) induces transcription of KLK10 [TRRUST, DoRothEA confidence D; PMID 21693597]
MYC (Myc proto-oncogene protein) induces transcription of KLK10 [DoRothEA-A, HTRI, HTRIdb, RegNetwork, TRED, DoRothEA confidence A; PMID 12747840]
hsa-let-7f-5p targets the mRNA of KLK10 [miRTarBase, miRecords; PMID 18627289, 20354523]
hsa-miR-224-5p targets the mRNA of KLK10 [miRTarBase, miRecords; PMID 20354523]
hsa-miR-516a-5p targets the mRNA of KLK10 [miRecords; PMID 20354523]
Binding partners, no direction known: LRIF1 [HPRD, SPIKE; PMID 16169070]

Intercellular roles and location: ecm, extracellular, intracellular, secreted